Organism: Saccharomyces cerevisiae S288C
Source: CYC2008 curated catalogue

Subunits:
YKU70
YKU80

Method: Co-purification
References: PMID 8509423

Complex: Ku complex